# The DUF3302 or Pfam11742 (YibI) Family (TC 9.B.32)

Transporter Classification Database family. Class 9: Incompletely Characterized Transport Systems; subclass 9.B: Putative transport proteins. 7 transport systems.

9.B.32.1.1  DUF3302 (Pfam11742) protein; YibI (120aas, 2 TMSs; Daley et al., 2005).
  Example: YibI of E. coli (P32108) [Bacteria]
  Protein: yibI (P32108) - Uncharacterized protein YibI - Escherichia coli (strain K12) - 2 TMS
  PMIDs: 8387990, 8041620, 9278503, 16738553
  Pfam: PF11742

9.B.32.1.2  YiaW of 107 aas and 2 central TMSs. Upon Ca2+ exposure for transformation of DNA plasmids, the level of this protein expressed increases and the amount of plasmid taken up also increases (Zhu et al. 2022).
  Example: YiaW of E. coli (P0ADK5) [Bacteria]
  Protein: yiaW (P0ADK5) - Inner membrane protein YiaW - Escherichia coli O157:H7 - 2 TMS - Cell inner membrane / Multi-pass membrane protein
  PMIDs: 11206551, 11258796
  Pfam: PF11742

9.B.32.1.3  Putative GTPase
  Example: Putative GTPase of Vibrio parahaemolyticus (B8K566) [Bacteria]
  Protein: B8K566 - GTPase - Vibrio parahaemolyticus 16 - 2 TMS
  Pfam: PF11742

9.B.32.1.4  DNA repair ATPase
  Example: ATPase of Aeromonas veronii (F4DGW5) [Bacteria]
  Protein: F4DGW5 - Aeromonas veronii
  PMIDs: 21551296
  Pfam: PF11742

9.B.32.1.5  Hypothetical protein
  Example: HP of Labrenzia alexandrii (B9QYG9) [Bacteria]
  Protein: B9QYG9 - Putative uncharacterized protein - Labrenzia alexandrii DFL-11 - 2 TMS
  Pfam: PF11742

9.B.32.1.6  Hypothetical protein (136aas; 2 TMSs)
  Example: HP of Ralstonia eutropha (Q0K0R7) [Bacteria]
  Protein: Q0K0R7 - Hypothetical membrane spanning protein - Cupriavidus necator (strain ATCC 17699 / H16 / DSM 428 / Stanier 337) - 2 TMS
  PMIDs: 16964242
  Pfam: PF11742

9.B.32.2.1  Hypothetical protein (140aas; 2 TMSs) (has a GLPGR motif)
  Example: HP of Candidatus Accumulibacter phosphatis clade IIA (C7RSB7) [Bacteria]
  Protein: C7RSB7 - Putative uncharacterized protein - Accumulibacter phosphatis (strain UW-1) - 2 TMS
  Pfam: PF11742